Trimethylamine-N-oxide reductase 2 (torZ, b1872, UniProt P46923); also called TMAO reductase 2, Trimethylamine oxidase 2

Organism: Escherichia coli K-12 MG1655
EC: 1.7.2.3
Location: Periplasm
General function: Involved in oxidoreductase activity
Specific function: Reduces trimethylamine-N-oxide (TMAO) into trimethylamine; an anaerobic reaction coupled to energy-yielding reactions. Can also reduce other N- and S-oxide compounds such as 4-methylmorpholine-N-oxide and biotin sulfoxide (BSO), but with a lower catalytic efficiency

Metabolites
2-Demethylmenaquinol 8; 2-Demethylmenaquinone 8; Dimethyl sulfide; Dimethyl sulfoxide; Hydrogen ion; Menaquinol 8; Trimethylamine; Trimethylamine N-Oxide; Water

Gene Ontology
Function: binding; catalytic activity; cation binding; electron carrier activity; ion binding; metal ion binding; molybdenum ion binding; oxidoreductase activity; transition metal ion binding
Process: metabolic process; oxidation reduction

References
PMID 9278503, PMID 8919859, PMID 11004177, PMID 16738553, PMID 9097040, PMID 17218314